Pathway figure: Synaptic pathology in Huntington’s disease: Beyond the corticostriatal pathway
Paper: Synaptic pathology in Huntington’s disease: Beyond the corticostriatal pathway. Joshua Barry, et al. Neurobiol Dis. ;162:105574-105574. PMC9328779, F1
Automatic matches of the figure's words to Mus musculus gene names (unchecked): Tha1, Msn, da, Pv

Caption: Simplified diagram of the cortico-basal ganglia-thalamocortical (CBGTC) loop. Striatal medium-sized spiny neurons (MSNs) expressing dopamine (DA) D1 receptors receive glutamatergic (Glu) inputs (+) from cortical pyramidal neurons (CPNs) and project to the substantia nigra pars reticulata (SNr) as well as the internal segment of the globus pallidus (GPi). This is called the direct pathway and promotes movement. MSNs expressing DA D2 receptors also receive inputs from CPNs and project to the external segment of the globus pallidus (GPe). The GPe, in turn, projects to the subthalamic nucleus (STN) and this to the SNr/GPi. This is known as the indirect pathway and counteracts movement. GABA (−) outputs from SNr/GPi project to the thalamus (Thal), which in turn, sends Glu inputs (+) back to the cortex thus completing the CBGTC loop. Both D1 and D2 MSNs also receive afferents from the substantia nigra pars compacta (SNc) and Thal. A hyperdirect pathway connects the CPNs of the cortex directly to the STN. In addition, a newly described pathway from CPNs to SNr GABAergic neurons is illustrated. Several classes of interneurons, including acetylcholine (ACh) interneurons, exert control over the MSNs. For the sake of simplicity, GABAergic interneurons and some additional synaptic pathways are not illustrated.
